Siroheme biosynthesis in Pseudomonas fluorescens (strain Pf0-1)

Class: Porphyrin-containing compound metabolism

Sub-pathway: precorrin-2 from uroporphyrinogen III
Step 1 of 1: Siroheme synthase, gene cysG (Pfl01_3581), UniProt Q3KA85, EC 2.1.1.107, 1.3.1.76, 4.99.1.4
  uroporphyrinogen III + 2 S-adenosyl-L-methionine = precorrin-2 + 2 S-adenosyl-L-homocysteine + H(+) [RHEA:32459]
  precorrin-2 + NAD(+) = sirohydrochlorin + NADH + 2 H(+) [RHEA:15613]
  siroheme + 2 H(+) = sirohydrochlorin + Fe(2+) [RHEA:24360]
  Function: Multifunctional enzyme that catalyzes the SAM-dependent methylations of uroporphyrinogen III at position C-2 and C-7 to form precorrin-2 via precorrin-1. Then it catalyzes the NAD-dependent ring dehydrogenation of precorrin-2 to yield sirohydrochlorin. Finally, it catalyzes the ferrochelation of sirohydrochlorin to yield siroheme.
  Evidence for the pathway: by sequence model

Sub-pathway: sirohydrochlorin from precorrin-2
Step 1 of 1: Siroheme synthase, gene cysG (Pfl01_3581), UniProt Q3KA85, EC 2.1.1.107, 1.3.1.76, 4.99.1.4
  uroporphyrinogen III + 2 S-adenosyl-L-methionine = precorrin-2 + 2 S-adenosyl-L-homocysteine + H(+) [RHEA:32459]
  precorrin-2 + NAD(+) = sirohydrochlorin + NADH + 2 H(+) [RHEA:15613]
  siroheme + 2 H(+) = sirohydrochlorin + Fe(2+) [RHEA:24360]
  Evidence for the pathway: by sequence model

Sub-pathway: siroheme from sirohydrochlorin
Step 1 of 1: Siroheme synthase, gene cysG (Pfl01_3581), UniProt Q3KA85, EC 2.1.1.107, 1.3.1.76, 4.99.1.4
  uroporphyrinogen III + 2 S-adenosyl-L-methionine = precorrin-2 + 2 S-adenosyl-L-homocysteine + H(+) [RHEA:32459]
  precorrin-2 + NAD(+) = sirohydrochlorin + NADH + 2 H(+) [RHEA:15613]
  siroheme + 2 H(+) = sirohydrochlorin + Fe(2+) [RHEA:24360]
  Evidence for the pathway: by sequence model
